Ifnb1: innate immunity interactions
Curated in InnateDB. Organism: Mus musculus.

Atf3 interacts with Ifnb1 (transcriptional regulation; Ifnb1 dna). chromatin immunoprecipitation assay, macrophage, bone marrow, PMID 26416280
Complex of 3 interactors (transcriptional regulation; Ifnb1 dna). electrophoretic mobility shift assay, PMID 21343618
Crebbp interacts with Ifnb1 (physical association; Ifnb1 dna). chromatin immunoprecipitation assays, fibroblast, connective tissue, PMID 16954376; electrophoretic mobility supershift assay, fibroblast, embryonic fibroblast cell line, PMID 9541017; electrophoretic mobility supershift assay, fibroblast, embryonic fibroblast cell line, PMID 12821121; chromatin immunoprecipitation assay, macrophage, ascites, PMID 20660350
Ddx3x interacts with Ifnb1 (physical association; Ifnb1 dna). chromatin immunoprecipitation assays, macrophage, ascites, PMID 18583960
Ehmt2 interacts with Ifnb1 (transcriptional regulation; Ifnb1 dna). chromatin immunoprecipitation assay, embryonic fibroblast, PMID 24656046
Ifnb1 interacts with Ctnnb1 (physical association; Ifnb1 dna). chromatin immunoprecipitation assay, macrophage, ascites, PMID 20453844
Ifnb1 interacts with Ep300 (physical association; Ifnb1 dna). chromatin immunoprecipitation assay, macrophage, ascites, PMID 20453844
Ifnb1 interacts with Irf3 (physical association; Ifnb1 dna). chromatin immunoprecipitation assays, macrophage, ascites, PMID 18583960; chromatin immunoprecipitation assays, fibroblast, connective tissue, PMID 16954376; electrophoretic mobility supershift assay, fibroblast, embryonic fibroblast cell line, PMID 9541017; electrophoretic mobility supershift assay, fibroblast, embryonic fibroblast cell line, PMID 12821121; chromatin immunoprecipitation assay, macrophage, ascites, PMID 20660350; chromatin immunoprecipitation assay, macrophage, bone marrow, PMID 22902624
Ifnb1 interacts with Irf3 (transcriptional regulation; Ifnb1 dna). electrophoretic mobility shift assay, PMID 18851954
Ifnb1 interacts with Irf7 (physical association; Ifnb1 dna). chromatin immunoprecipitation assays, dendritic cell, bone marrow, PMID 19557165
Ifnb1 interacts with Irf8 (physical association; Ifnb1 dna). chromatin immunoprecipitation assays, dendritic cell, PMID 17702615; chromatin immunoprecipitation array, macrophage, ascites, PMID 21731497
Ifnb1 interacts with Khsrp (translational regulation; Ifnb1 rna). anti bait coimmunoprecipitation, fibroblast, embryo, PMID 21690298
Ifnb1 interacts with Nfkb1 (physical association; Ifnb1 dna). electrophoretic mobility supershift assay, fibroblast, embryo, PMID 21209118
Ifnb1 interacts with Yy1 (physical association; Ifnb1 dna). unspecified method, PMID 12584314; chromatin immunoprecipitation assays, fibroblast, connective tissue, PMID 16954376
Irf5 interacts with Ifnb1 (physical association; Ifnb1 dna). chromatin immunoprecipitation assays, macrophage, ascites, PMID 18332133
Kdm4a interacts with Ifnb1 (transcriptional regulation; Ifnb1 dna). chromatin immunoprecipitation assay, embryonic fibroblast, PMID 24656046
Kdm4c interacts with Ifnb1 (transcriptional regulation; Ifnb1 dna). chromatin immunoprecipitation assay, embryonic fibroblast, PMID 24656046
Kdm4d interacts with Ifnb1 (transcriptional regulation; Ifnb1 dna). chromatin immunoprecipitation assay, embryonic fibroblast, PMID 24656046
Kdm6b interacts with Ifnb1 (transcriptional regulation; Ifnb1 dna). chromatin immunoprecipitation assay, embryonic fibroblast, PMID 24656046
Nfkb1 interacts with Ifnb1 (transcriptional regulation; Ifnb1 dna). chromatin immunoprecipitation assay, macrophage, bone marrow-derived macrophage, PMID 24656046
Nfkb2 interacts with Ifnb1 (transcriptional regulation; Ifnb1 dna). chromatin immunoprecipitation assay, macrophage, bone marrow-derived macrophage, PMID 24656046
Rel interacts with Ifnb1 (transcriptional regulation; Ifnb1 dna). chromatin immunoprecipitation assay, macrophage, bone marrow-derived macrophage, PMID 24656046
Rela interacts with Ifnb1 (physical association; Ifnb1 dna). electrophoretic mobility supershift assay, fibroblast, embryo, PMID 21209118; chromatin immunoprecipitation assay, macrophage, peritoneal macrophage, PMID 23857586
Rela interacts with Ifnb1 (transcriptional regulation; Ifnb1 dna). chromatin immunoprecipitation assay, macrophage, bone marrow-derived macrophage, PMID 24656046
Relb interacts with Ifnb1 (transcriptional regulation; Ifnb1 dna). chromatin immunoprecipitation assay, macrophage, bone marrow-derived macrophage, PMID 24656046
Tbp interacts with Ifnb1 (physical association; Ifnb1 dna). chromatin immunoprecipitation assay, macrophage, ascites, PMID 20660350
Xbp1 interacts with Ifnb1 (physical association; Ifnb1 dna). chromatin immunoprecipitation assay, macrophage, ascites, PMID 26678450
Zfp64 interacts with Ifnb1 (physical association; Ifnb1 dna). chromatin immunoprecipitation assay, macrophage, peritoneal macrophage, PMID 23857586
Zfp64 interacts with Ifnb1 (transcriptional regulation; Ifnb1 dna). chromatin immunoprecipitation assay, peritoneal macrophage, PMID 23857586